MNXR185316: 2-hydroxy-5-methyl-1-naphthoate 7-hydroxylase

Reaction: 2,7-dihydroxy-5-methyl-1-naphthoate + 2 Oxidized-ferredoxins + H2O = 2-hydroxy-5-methyl-1-naphthoate + 2 H(+) + 2 Reduced-ferredoxins + O2
Mass and charge balanced.
Compounds:
- 2,7-dihydroxy-5-methyl-1-naphthoate (MNXM145723; chebi:78281), C12H9O4, charge -1, SMILES CC1=CC(O)=CC2=C1C=CC(O)=C2C(=O)[O-]
- Oxidized-ferredoxins (MNXM588581; seedM:cpd27757), Fe2S2*8, charge 6, SMILES [*][*][Fe+3]1([*][*])S[Fe+3]([*][*])([*][*])S1
- H2O (WATER; mnx:WATER), H2O, charge 0, SMILES [H]O[H]
- 2-hydroxy-5-methyl-1-naphthoate (MNXM145800; chebi:82757), C12H9O3, charge -1, SMILES CC1=CC=CC2=C1C=CC(O)=C2C(=O)[O-]
- H(+) (MNXM1; mnx:PROTON), H, charge 1, SMILES [H+]
- Reduced-ferredoxins (MNXM681091; seedM:cpd28082), Fe2S2*8, charge 5, SMILES [*][*][Fe+2]1([*][*])S[Fe+3]([*][*])([*][*])S1
- O2 (MNXM735438; chebi:15379), O2, charge 0, SMILES O=O
EC numbers: 1.14.15.31 (2-hydroxy-5-methyl-1-naphthoate 7-hydroxylase)

The same reaction in each source database:
- ModelSEED rxn43700: O2 + 2 H+ + 2 Reduced-ferredoxins + 2-hydroxy-5-methyl-1-naphthoate = H2O + 2 Oxidized-ferredoxins + 2,7-dihydroxy-5-methyl-1-naphthoate
